Avermectin A1a biosynthesis (PW251844)

Organism: Streptomyces avermitilis
Category: Metabolic

Summary
Avermectin A1a biosynthesis involves multiple enzymatic steps that convert simple precursors like 2-methylbutyryl-CoA, malonyl-CoA, and methylmalonyl-CoA into the final potent anthelmintic compound. The process begins with chain elongation by type I polyketide synthase (PKS) AVES 1, forming 6,8a-seco-6,8a-deoxy-5-oxoavermectin "1a" aglycone. This intermediate is hydroxylated by cytochrome P450 hydroxylase, reduced by C-5 ketoreductase to avermectin B1a aglycone, and methylated by C5-O-methyltransferase to form avermectin A1a aglycone. Finally, glycosyltransferases add sugar moieties, resulting in avermectin A1a. This biosynthetic pathway yields aAvermectin A1a which has significant agricultural and medical applications as well as protecting bacteria from other competitive microorganisms.

Proteins
Cytochrome P450; Ketoreductase; Methyltransferase

Genes in the diagram
aveA1, aveE, aveF, aveD

Compounds and other labels in the diagram
2-Methylbutyryl-CoA; Carbon dioxide; Coenzyme A; Hydrogen Ion; Malonyl-CoA; Methylmalonyl-CoA; NADP; NADPH; Oxygen; S-Adenosylhomocysteine; S-Adenosylmethionine; Water

References
PMID 26002902